MNXR183027: reaction in the MetaNetX namespace

Reaction: UDP + Globotriaosylceramide = UDP-alpha-D-galactose + LacCer
Not balanced or not checked.

The same reaction in each source database:
- ModelSEED rxn39558: UDP-galactose + LacCer = UDP + Globotriaosylceramide
